L-histidine biosynthesis in Methanocorpusculum labreanum (strain ATCC 43576 / DSM 4855 / Z)

Class: Amino-acid biosynthesis

Sub-pathway: L-histidine from 5-phospho-alpha-D-ribose 1-diphosphate
Step 2 of 9: Phosphoribosyl-ATP pyrophosphatase, gene hisE (Mlab_1384), UniProt A2ST94, EC 3.6.1.31
  1-(5-phospho-beta-D-ribosyl)-ATP + H2O = 1-(5-phospho-beta-D-ribosyl)-5'-AMP + diphosphate + H(+) [RHEA:22828]
  Location: Cytoplasm
  Evidence for the pathway: by sequence model
Step 3 of 9: Phosphoribosyl-AMP cyclohydrolase, gene hisI (Mlab_1406), UniProt A2STB6, EC 3.5.4.19
  1-(5-phospho-beta-D-ribosyl)-5'-AMP + H2O = 1-(5-phospho-beta-D-ribosyl)-5-[(5-phospho-beta-D-ribosylamino)methylideneamino]imidazole-4-carboxamide [RHEA:20049]
  Cofactors: Mg(2+), Zn(2+)
  Location: Cytoplasm
  Function: Catalyzes the hydrolysis of the adenine ring of phosphoribosyl-AMP.
  Evidence for the pathway: by sequence model
Step 4 of 9: 1-(5-phosphoribosyl)-5-[(5-phosphoribosylamino)methylideneamino] imidazole-4-carboxamide isomerase, gene hisA (Mlab_0492), UniProt A2SQR0, EC 5.3.1.16
  1-(5-phospho-beta-D-ribosyl)-5-[(5-phospho-beta-D-ribosylamino)methylideneamino]imidazole-4-carboxamide = 5-[(5-phospho-1-deoxy-D-ribulos-1-ylimino)methylamino]-1-(5-phospho-beta-D-ribosyl)imidazole-4-carboxamide [RHEA:15469]
  Location: Cytoplasm
  Evidence for the pathway: by sequence model
Step 5 of 9: Imidazole glycerol phosphate synthase subunit HisF, gene hisF (Mlab_1408), UniProt A2STB8, EC 4.3.2.10
  5-[(5-phospho-1-deoxy-D-ribulos-1-ylimino)methylamino]-1-(5-phospho-beta-D-ribosyl)imidazole-4-carboxamide + L-glutamine = D-erythro-1-(imidazol-4-yl)glycerol 3-phosphate + 5-amino-1-(5-phospho-beta-D-ribosyl)imidazole-4-carboxamide + L-glutamate + H(+) [RHEA:24793]
  Location: Cytoplasm
  Function: IGPS catalyzes the conversion of PRFAR and glutamine to IGP, AICAR and glutamate. The HisF subunit catalyzes the cyclization activity that produces IGP and AICAR from PRFAR using the ammonia provided by the HisH subunit.
  Evidence for the pathway: by sequence model
Step 7 of 9: Histidinol-phosphate aminotransferase, gene hisC (Mlab_1128), UniProt A2SSJ1, EC 2.6.1.9
  L-histidinol phosphate + 2-oxoglutarate = 3-(imidazol-4-yl)-2-oxopropyl phosphate + L-glutamate [RHEA:23744]
  Cofactors: pyridoxal 5'-phosphate
  Evidence for the pathway: by sequence model
